Pathway figure: Selected potential Rho GTPase functional networks identified in the RNAi screen
Paper: Computer vision profiling of neurite outgrowth dynamics reveals spatiotemporal modularity of Rho GTPase signaling. Ludovico Fusco, et al. J Cell Biol. 2016 Jan 4;212(1):91-111. PMC4700477, F10
Candidate Homo sapiens genes, from OCR of the figure and alias matching: RHOA, DOCK7, RAC1, ARHGAP5, DLC1, CYFIP2, ABI1, NCK1, CYFIP1, ARHGEF7, ROCK2, ECT2, DOCK9, CDC42BPB, CDC42, TRIO, RHO

Caption: Selected potential Rho GTPase functional networks identified in the RNAi screen. Potential Rho GTPase signaling networks were identified using Ingenuity Pathway Analysis based on high-confidence protein–protein interactions or literature-based knowledge. Representative static phenotypes corresponding to the RNAi perturbations are shown. Each solid line represents a direct protein–protein interaction. A legend identifies the functions of the proteins in the network. (a) Multiple functions for distinct RhoA-specific GAPs. (b) Rac1-dependent effector pathway controlling the Arp2/3 complex. KD of these proteins all lead to a “short neurites” phenotype (group 1: clusters 1, 3, and 4). (c) Potential regulation of Rac1 by multiple Rac1-specific GEFs. (d) Potential Rho GTPase signaling networks regulating myosin light chain. All phenotypes correspond to a “long and unbranched neurites” phenotype (group 4 clusters 11 or 12).
